Relations of Homo sapiens TTBK2 in HumanCyc, through Pathway Commons
The pairs below are inferred automatically from reactions and complexes. Any citations are for those, not for the pair itself.

TTBK2 catalyses a step that follows the step catalysed by OGA [PMID 11788610].